MNXR203002: reaction in the MetaNetX namespace

Reaction: Fe(III)-[cytochrome c] (MNXM1090881) [side 1] = Fe(III)-[cytochrome c] (MNXM1090881) [side 2]
Mass and charge balanced. Transport between compartments.
Compounds:
- Fe(III)-[cytochrome c] (MNXM1090881; rheaG:14399)

The same reaction in each source database:
- Rhea 79311: Fe(III)-[cytochrome c](out) = Fe(III)-[cytochrome c](in)
